# PDPN
Organism: Homo sapiens
Identifier: Q86YL7
Protein name: Podoplanin

Regulation collected from pathway and interaction resources:
1. CLEC1B (C-type lectin domain family 1 member B) acts on PDPN [DIP, HINT, ICELLNET; PMID 25458834]
2. EZR (Ezrin) acts on PDPN [ICELLNET; PMID 17046996]
3. MSN (Moesin) acts on PDPN [ICELLNET; PMID 17046996]
4. Signalling regulators without a cited paper, each inhibits PDPN: CD9, RHOA [Wang]
5. FOSB+JUN complex induces transcription of PDPN [ExTRI, NTNU.Curated; PMID 18757399, 22394497]
6. FOSB+JUNB complex induces transcription of PDPN [ExTRI, NTNU.Curated; PMID 18757399, 22394497]
7. FOSB+JUND complex induces transcription of PDPN [ExTRI, NTNU.Curated; PMID 18757399, 22394497]
8. FOSL1+JUN complex induces transcription of PDPN [ExTRI, NTNU.Curated; PMID 18757399, 22394497]
9. FOSL1+JUNB complex induces transcription of PDPN [ExTRI, NTNU.Curated; PMID 18757399, 22394497]
10. FOSL1+JUND complex induces transcription of PDPN [ExTRI, NTNU.Curated; PMID 18757399, 22394497]
11. FOSL2+JUN complex induces transcription of PDPN [ExTRI, NTNU.Curated; PMID 18757399, 22394497]
12. FOSL2+JUNB complex induces transcription of PDPN [ExTRI, NTNU.Curated; PMID 18757399, 22394497]
13. FOSL2+JUND complex induces transcription of PDPN [ExTRI, NTNU.Curated; PMID 18757399, 22394497]
14. FOS+JUN complex induces transcription of PDPN [ExTRI, NTNU.Curated; PMID 18757399, 22394497]
15. FOS+JUNB complex induces transcription of PDPN [ExTRI, NTNU.Curated; PMID 18757399, 22394497]
16. FOS+JUND complex induces transcription of PDPN [ExTRI, NTNU.Curated; PMID 18757399, 22394497]
17. JUN complex induces transcription of PDPN [ExTRI, NTNU.Curated; PMID 18757399, 22394497]
18. JUNB complex induces transcription of PDPN [ExTRI, NTNU.Curated; PMID 18757399, 22394497]
19. JUNB+JUND complex induces transcription of PDPN [ExTRI, NTNU.Curated; PMID 18757399, 22394497]
20. JUND complex induces transcription of PDPN [ExTRI, NTNU.Curated; PMID 18757399, 22394497]
21. JUN+JUNB complex induces transcription of PDPN [ExTRI, NTNU.Curated; PMID 18757399, 22394497]
22. JUN+JUND complex induces transcription of PDPN [ExTRI, NTNU.Curated; PMID 18757399, 22394497]
23. AR (Androgen receptor) regulates transcription of PDPN [HTRIdb; PMID 20610535]
24. E2F1 (Transcription factor E2F1) induces transcription of PDPN [DoRothEA-A, PAZAR, RegNetwork, TRED, DoRothEA confidence A; PMID 21310950]
25. ETS1 (Protein C-ets-1) induces transcription of PDPN [ExTRI, NTNU.Curated; PMID 23552426]
26. FOS (Protein c-Fos) induces transcription of PDPN [ExTRI, NTNU.Curated; PMID 18757399]
27. MAZ (Myc-associated zinc finger protein) induces transcription of PDPN [GOA; PMID 25487955]
28. hsa-miR-363-3p targets the mRNA of PDPN [miRTarBase; PMID 23246488]
29. hsa-miR-449 targets the mRNA of PDPN [ncRDeathDB; PMID 25487955]
30. hsa-miR-532-3p targets the mRNA of PDPN [miRTarBase; PMID 34939978]
31. Binding partners, no direction known: TOM1L1 [HPRD, SPIKE; PMID 16169070]

Intercellular roles and location: cell surface, cell surface ligand, extracellular, intracellular, plasma membrane, plasma membrane transmembrane, receptor, transmembrane, transmembrane predicted